Diltiazem
Bos taurus, Comparative Toxicogenomics Database, MeSH D004110

Effects on cell and tissue processes:
- Diltiazem inhibits the reaction [Acetylcholine results in increased positive regulation of catecholamine secretion], in Adrenal Medulla, Chromaffin Cells, Cells, Cultured (PMID 12183654)
- Diltiazem inhibits the reaction [Acetylcholine results in increased positive regulation of cytosolic calcium ion concentration], in Adrenal Medulla, Chromaffin Cells, Cells, Cultured (PMID 12183654)
- Diltiazem inhibits the reaction [Sodium Chloride inhibits the reaction [Ruthenium Red results in decreased release of sequestered calcium ion into cytosol]], in Adrenal Medulla, Mitochondria (PMID 7540145)
